Reaction: (2E,6E)-farnesyl-diphosphate diphosphate-lyase (cyclizing, (E)-2-epi-beta-caryophyllene-forming)
KEGG reaction R10273

## Equation
trans,trans-Farnesyl diphosphate <=> (E)-2-epi-beta-Caryophyllene + Diphosphate

## Compounds
  Diphosphate (C00013, H4P2O7)
  trans,trans-Farnesyl diphosphate (C00448, C15H28O7P2)
  (E)-2-epi-beta-Caryophyllene (C20478, C15H24)

## Substrate-product pairs
  trans,trans-Farnesyl diphosphate / (E)-2-epi-beta-Caryophyllene (RC02179)

## Pathways
  Sesquiterpenoid and triterpenoid biosynthesis (map00909)

## Enzymes
  (E)-2-epi-beta-caryophyllene synthase (EC 4.2.3.137)

## Orthologs
  (E)-2-epi-beta-caryophyllene synthase (MTPSL26, K18112)

## Cross-references
  RHEA: 34706
